Equation: estrone + 3'-phosphoadenylyl sulfate = estrone 3-sulfate + adenosine 3',5'-bisphosphate + H(+)
Left side:
- estrone: CHEBI:17263; formula C18H22O2, charge 0; SMILES C[C@]12CC[C@@H]3c4ccc(O)cc4CC[C@H]3[C@@H]1CCC2=O
- 3'-phosphoadenylyl sulfate [3'-phosphonato-5'-adenylyl sulfate(4−)]: CHEBI:58339; formula C10H11N5O13P2S, charge -4; SMILES Nc1ncnc2c1ncn2[C@@H]1O[C@H](COP(=O)([O-])OS(=O)(=O)[O-])[C@@H](OP(=O)([O-])[O-])[C@H]1O
Right side:
- estrone 3-sulfate [estrone 3-sulfate(1−)]: CHEBI:60050; formula C18H21O5S, charge -1; SMILES C[C@]12CC[C@@H]3c4ccc(OS(=O)(=O)[O-])cc4CC[C@H]3[C@@H]1CCC2=O
- adenosine 3',5'-bisphosphate [adenosine 3',5'-bismonophosphate(4−)]: CHEBI:58343; formula C10H11N5O10P2, charge -4; SMILES Nc1ncnc2c1ncn2[C@@H]1O[C@H](COP(=O)([O-])[O-])[C@@H](OP(=O)([O-])[O-])[C@H]1O
- H(+) [hydron]: CHEBI:15378; formula H, charge 1; SMILES [H+]
Reaction SMILES (left to right): [H][C@@]12CCC3=C(C=CC(O)=C3)[C@@]1([H])CC[C@]1(C)C(=O)CC[C@@]21[H].NC1=NC=NC2=C1N=CN2[C@@H]1O[C@H](COP(=O)([O-])OS(=O)(=O)[O-])[C@@H](OP(=O)([O-])[O-])[C@H]1O>>[H][C@@]12CCC3=C(C=CC(OS(=O)(=O)[O-])=C3)[C@@]1([H])CC[C@]1(C)C(=O)CC[C@@]21[H].NC1=NC=NC2=C1N=CN2[C@@H]1O[C@H](COP(=O)([O-])[O-])[C@@H](OP(=O)([O-])[O-])[C@H]1O.[H+]
Status: approved, chemically balanced.
Specific form of: a phenolic steroid + 3'-phosphoadenylyl sulfate = a phenolic steroid 3-O-sulfate + adenosine 3',5'-bisphosphate + H(+) (RHEA:68460)

Enzymes curated in Swiss-Prot (5 proteins, 5 organisms):
- Cavia porcellus (Guinea pig): SULT1E1 (P49887; physiological direction left-to-right; experimental; PMID:7980593)
- Homo sapiens (Human): SULT1E1 (P49888; physiological direction left-to-right; experimental; PMID:11006110, PMID:11884392, PMID:7779757)
- Rattus norvegicus (Rat): Sult1e1 (P52844; physiological direction left-to-right; experimental; PMID:7857871)
- Bos taurus (Bovine): SULT1E1 (P19217; physiological direction left-to-right; by similarity)
- Mus musculus (Mouse): Sult1e1 (P49891; physiological direction left-to-right; by similarity)

Literature: PMID:7779757, PMID:9765259, PMID:16899461, PMID:17425406, PMID:11884392

Enzyme classification: EC 2.8.2.4, estrone sulfotransferase
Gene Ontology function: GO:0004304 estrone sulfotransferase activity
Cross-references: M-CSA M0154; Reactome R-HSA-176664.3; MetaCyc ESTRONE-SULFOTRANSFERASE-RXN; KEGG R02350
Rhea entry RHEA:15973.
